MycoWiki: Functional annotation of the minimal model organism Mycoplasma pneumoniae
MycoWiki: Functional annotation of the minimal model organism Mycoplasma pneumoniae. Christoph Elfmann, et al. Front Microbiol. 2022;13:935066. PMC9358437, F4

Interaction and Pathway Browser with Eno highlighted. (A) The Pathway Browser features a curated map of metabolic reactions. Selected enzymes and metabolites can be highlighted using the toolbar. (B) The Interaction Browser allows viewing interaction networks of genes. With the toolbar, the size and appearance of the currently viewed network can be adjusted.
